EIF5A hypusination in Thermococcus kodakarensis (strain ATCC BAA-918 / JCM 12380 / KOD1) (Pyrococcus kodakaraensis (strain KOD1))

Class: Protein modification

Member: Probable deoxyhypusine synthase, gene dys (TK0671), UniProt Q5JEY0, EC 2.5.1.46
  [eIF5A protein]-L-lysine + spermidine = [eIF5A protein]-deoxyhypusine + propane-1,3-diamine [RHEA:33299]
  Cofactors: NAD(+)
  Function: Catalyzes the NAD-dependent oxidative cleavage of spermidine and the subsequent transfer of the butylamine moiety of spermidine to the epsilon-amino group of a specific lysine residue of the eIF-5A precursor protein to form the intermediate deoxyhypusine residue.
  Evidence for the pathway: by sequence model
